Curated chemical-gene interactions, Comparative Toxicogenomics Database
Organism: Mus musculus

Interactions in context:
- the compound inhibits the reaction [zinc chloride results in increased expression of PARP1 protein] (PMID 22253048)

Compound: periodate-oxidized adenosine 5'-triphosphate (MeSH C004282)
